Host genetics and infectious disease: new tools, insights and translational opportunities
Host genetics and infectious disease: new tools, insights and translational opportunities. Andrew J. Kwok, et al. Nat Rev Genet. 2020 Dec 4 :1-17. PMC7716795, F1

Examples of specific proteins are shown (highlighted in colour), which when present as mutants give rise to monogenic inborn errors of immunity, with the main infectious disease phenotypes noted. a | Pattern recognition receptors (PRRs) responsible for detecting pathogen-associated molecular patterns (PAMPs) and damage-associated molecular patterns (DAMPs) with examples of PRR pathways illustrated for retinoic acid-inducible gene I protein (RIG-I)-like receptor (RLR) and Toll-like receptor (TLR). b | Receptor-interacting protein kinase (RIPK) signalling. RIPK1 and RIPK3 regulate inflammation and cell death (necroptosis). c | Interferon pathways. Type I interferons (for example, interferon-α (IFNα) and IFNβ) and type II interferons (for example, IFNγ) regulate the immune response to viral and bacterial infections. d | Antigen presentation pathways. Major histocompatibility (MHC) class I molecules present antigens (derived from intracellular proteins such as viruses and some bacteria) to cytotoxic CD8+ T cells via the endogenous pathway (left). MHC class II molecules present antigens from bacteria, parasites and other extracellular pathogens endocytosed into antigen-presenting cells to CD4+ T cells via the exogenous pathway (right). CARD, caspase activation and recruitment domain; CLIP, class II-associated invariant chain peptide; CMV, cytomegalovirus; CTD, carboxy-terminal domain; ERK, extracellular signal-regulated kinase; GAS, gamma-activated sequence; HSV, herpes simplex virus; IFNAR, interferon-α/β receptor; IKK, IκB kinase; IRAK, interleukin-1 receptor-associated kinase; IRF, interferon response factor; ISGs, interferon-stimulated genes; ISRE, interferon-stimulated response element; JNK, JUN amino-terminal kinase; MAPK, mitogen-activated protein kinase; MAPKKK, mitogen-activated protein kinase kinase kinase; NF-κB, nuclear factor-κB; TAB, transforming growth factor-β-activated kinase 1 (MAP3K7)-binding protein; TAK, transforming growth factor-β-activated kinase; TAP, transporter associated with antigen processing; TCR, T cell receptor; TIRAP, Toll–interleukin-1 receptor domain-containing adaptor protein; TRAFs, tumour necrosis factor receptor-associated factors; TRAM, Toll–interleukin-1 receptor domain-containing adapter-inducing interferon-β (TRIF)-related adaptor molecule; TRIF, Toll–interleukin-1 receptor domain-containing adapter-inducing interferon-β.

Text mining of the figure suggests these Homo sapiens genes: TLR2, TLR1, TLR6, TIRAP, MYD88, CTD, IRF3, IRF7, IRAK2, IRAK1, TBK1, TRIM25, TRAF6, MAVS, IFNAR1, IFNAR2, JAK1, TYK2, TAB2, TAB1, IRF9, STAT1, STAT2, RIPK3, JAK2, IFNGR1, CD4, RFXAP, RFXANK, RFX5, CIITA, SPPL2A, TAP2, TAP1
